EDIL3 (Homo sapiens): relations recorded in Comparative Toxicogenomics Database
Pathway Commons computed the links between genes from records about chemicals. Many just mean that two genes share a chemical or a treatment in the cited papers.

EDIL3 has its expression controlled by NOG [PMID 27188386].
EDIL3 is affected by Copper [PMID 24690739]; Dasatinib [PMID 20579391]; Enterolactone [PMID 19167446]; N(alpha)-methyl-L-tryptophan [PMID 31054353]; N-methyl-4-phenylpyridinium [PMID 24810058]; O-methyleugenol [PMID 32234424]; S-(1,2-dichlorovinyl)-L-cysteine [PMID 35811015]; aflatoxin B1 [PMID 22100608, 27153756, 30157460]; aflatoxin M1 [PMID 30928695]; all-trans-retinoic acid [PMID 21934132, 33167477]; aristolochic acid A [PMID 33212167]; benzo[a]pyrene [PMID 17879257, 22316170, 27901495, 30157460]; benzo[e]pyrene [PMID 30157460]; bis(2-ethylhexyl) phthalate [PMID 31163220]; cobalt dichloride [PMID 19320972]; coumestrol [PMID 19167446]; crocidolite asbestos [PMID 29553831]; curcumin [PMID 18421014]; disulfiram [PMID 24690739]; dorsomorphin [PMID 27188386]; doxorubicin [PMID 29803840]; formaldehyde [PMID 28937961]; geldanamycin [PMID 26705709]; iron dichloride [PMID 35984750]; lead(0) [PMID 28903495].
EDIL3 is affected by methapyrilene [PMID 30157460]; nickel atom [PMID 24768652, 25583101]; nickel sulfate [PMID 22714537]; paracetamol [PMID 26690555]; phenylmercury acetate [PMID 26272509, 27188386]; potassium dichromate [PMID 23718831]; tamoxifen [PMID 14699072]; tert-butyl hydroperoxide [PMID 15336504]; valproic acid [PMID 19101580, 23179753, 26272509, 27188386, 29154799]; withaferin A [PMID 33665778].